TRNA-queuosine biosynthesis in Staphylococcus aureus (strain COL)

Class: tRNA modification

Member: S-adenosylmethionine:tRNA ribosyltransferase-isomerase, gene queA (SACOL1695), UniProt Q5HFC3, EC 2.4.99.17
  7-aminomethyl-7-carbaguanosine(34) in tRNA + S-adenosyl-L-methionine = epoxyqueuosine(34) in tRNA + adenine + L-methionine + 2 H(+) [RHEA:32155]
  Location: Cytoplasm
  Evidence for the pathway: by sequence model
Member: NADPH-dependent 7-cyano-7-deazaguanine reductase, gene queF (SACOL0789), UniProt Q5HHU4, EC 1.7.1.13
  7-aminomethyl-7-carbaguanine + 2 NADP(+) = 7-cyano-7-carbaguanine + 2 NADPH + 3 H(+) [RHEA:13409]
  Location: Cytoplasm
  Evidence for the pathway: by sequence model
Member: Queuine tRNA-ribosyltransferase, gene tgt (SACOL1694), UniProt Q5HFC4, EC 2.4.2.29
  7-aminomethyl-7-carbaguanine + guanosine(34) in tRNA = 7-aminomethyl-7-carbaguanosine(34) in tRNA + guanine [RHEA:24104]
  Cofactors: Zn(2+)
  Evidence for the pathway: by sequence model
